# hypothetical protein (PA0101)

Organism: Pseudomonas aeruginosa PAO1
Location: Cytoplasmic Membrane
Specific function: binding

## Gene Ontology
Function: binding